Pathway: methanofuran biosynthesis
Organism: Methanospirillum hungatei JF-1 (strain ATCC 27890 / DSM 864 / NBRC 100397 / JF-1)

Class: Cofactor biosynthesis

Member: Probable L-tyrosine/L-aspartate decarboxylase, gene mfnA (Mhun_2611), UniProt Q2FSD2, EC 4.1.1.11, 4.1.1.25
  L-tyrosine + H(+) = tyramine + CO2 [RHEA:14345]
  L-aspartate + H(+) = beta-alanine + CO2 [RHEA:19497]
  Cofactors: pyridoxal 5'-phosphate
  Evidence for the pathway: by sequence model
